1-O-methyl-(5Z,8Z,11Z,14Z)-eicosatetraenoate + O2 = 1-O-methyl (5Z,8Z,10E,12R,14Z)-hydroperoxyiecosatetraenoate
Rhea reaction RHEA:41311

Left side:
- 1-O-methyl-(5Z,8Z,11Z,14Z)-eicosatetraenoate [methyl arachidonate]: CHEBI:78033; formula C21H34O2, charge 0; SMILES CCCCC/C=C\C/C=C\C/C=C\C/C=C\CCCC(=O)OC
- O2 [dioxygen]: CHEBI:15379; formula O2, charge 0; SMILES O=O
Right side:
- 1-O-methyl (5Z,8Z,10E,12R,14Z)-hydroperoxyiecosatetraenoate [12(R)-HPETE methyl ester]: CHEBI:78034; formula C21H34O4, charge 0; SMILES CCCCC/C=C\C[C@H](/C=C/C=C\C/C=C\CCCC(=O)OC)OO
Reaction SMILES (left to right): CCCCC/C=C\C/C=C\C/C=C\C/C=C\CCCC(=O)OC.O=O>>CCCCC/C=C\C[C@H](/C=C/C=C\C/C=C\CCCC(=O)OC)OO
Status: approved, chemically balanced.

Enzymes curated in Swiss-Prot (3 proteins, 3 organisms):
- Mus musculus (Mouse): Alox12b, Arachidonate 12-lipoxygenase, 12R-type (O70582; physiological direction left-to-right; experimental; PMID:10100631, PMID:11256953, PMID:16129665)
- Homo sapiens (Human): ALOX12B, Arachidonate 12-lipoxygenase, 12R-type (O75342; physiological direction left-to-right; by similarity)
- Rattus norvegicus (Rat): Alox12b, Arachidonate 12-lipoxygenase, 12R-type (Q2KMM4; physiological direction left-to-right; by similarity)

Literature: PMID:11256953
